Pathway: GMP biosynthesis
Organism: Salmonella gallinarum (strain 287/91 / NCTC 13346)

Class: Purine metabolism

Sub-pathway: GMP from XMP (L-Gln route)
Step 1 of 1: GMP synthase [glutamine-hydrolyzing], gene guaA (SG2542), UniProt B5RCX9, EC 6.3.5.2
  XMP + L-glutamine + ATP + H2O = GMP + L-glutamate + AMP + diphosphate + 2 H(+) [RHEA:11680]
  Evidence for the pathway: by sequence model
